MRX9 is a mitochondrial inner membrane protein
Organism: Saccharomyces cerevisiae S288C
Type: Gene Ontology causal activity model

Other statements:
- MRX9 (located in mitochondrial inner membrane) [direct assay: PMID 35779633]

Gene products: MRX9